NT5C3A (Homo sapiens): relations recorded in Recon X
The pairs below are inferred automatically from reactions and complexes. Any citations are for those, not for the pair itself.

NT5C3A catalyses a step that follows the step catalysed by AK5 [PMID 10215863, 11795870]; CDIPT [PMID 2425833, 11795870]; CEPT1 [PMID 11795870]; CHPT1 [PMID 11795870]; CMPK1 [PMID 10462544, 11795870, 11912132]; CRLS1 [PMID 10799718, 11795870]; DPAGT1 [PMID 11795870]; ENPP1 [PMID 692402, 6778226, 11795870]; ENPP2 [PMID 11795870]; ENTPD1 [PMID 692402, 6778226, 8529670, 8955160, 9676430]; ENTPD2 [PMID 692402, 6778226, 8955160, 9676430]; ENTPD3 [PMID 692402, 6778226, 8955160, 9676430]; ENTPD5 [PMID 692402, 6778226, 8955160, 9676430]; ENTPD6 [PMID 692402, 6778226, 8955160, 9676430]; HMGCR [PMID 9923963, 11306702, 11795870]; PGS1 [PMID 10799718, 11795870]; RPL36A [PMID 11795870, 11923312, 12906824, 15893380]; SELENOI [PMID 11795870]; SLC29A2 [PMID 692402, 6778226, 12006583, 12838422]; SLC35A1 [PMID 9010752, 9644260, 11795870, 12759756]; SLC35A2 [PMID 8889805, 9010752, 9399569, 9562625, 11784306, 11795870]; SLC35A3 [PMID 1730575, 3093474, 10393322, 11795870, 15082721, 15607426 and 1 more]; SLC35B4 [PMID 1730575, 3093474, 10393322, 11795870, 15082721, 15607426 and 1 more]; SLC35D1 [PMID 11322953, 11795870]; SLC35D2 [PMID 1730575, 3093474, 10393322, 11795870, 15082721, 15607426 and 1 more].
NT5C3A catalyses a step that precedes the step catalysed by CDA [PMID 7923172, 8001985, 8422236, 11795870, 14744791, 15087440]; HMGCR [PMID 9923963, 11306702, 11795870]; SLC29A1 [PMID 10722669, 11795870, 12838422, 14607828]; SLC29A2 [PMID 692402, 6778226, 10722669, 11795870, 12006583, 12838422]; SLC29A3 [PMID 2925670, 11795870, 12838422, 15701636]; UPP2 [PMID 7488099, 11278417, 11795870, 12084455, 12849978].
NT5C3A controls consumption of 5-O-phosphonato-alpha-D-ribofuranosyl diphosphate(5-) [PMID 692402, 6778226]; adenine [PMID 692402, 6778226]; adenosine 5'-monophosphate [PMID 692402, 6778226]; cytidine 5'-monophosphate(2-) [PMID 2344353, 9428647, 10364222, 11133996, 11369620, 11795870 and 2 more]; uridine 5'-monophosphate(2-) [PMID 2344353, 9428647, 10364222, 11133996, 11369620, 11795870 and 2 more].
NT5C3A controls production of 5-O-phosphonato-alpha-D-ribofuranosyl diphosphate(5-) [PMID 692402, 6778226]; adenine [PMID 692402, 6778226]; adenosine 5'-monophosphate [PMID 692402, 6778226]; cytidine [PMID 2344353, 9428647, 10364222, 11133996, 11369620, 11795870 and 2 more]; uridine [PMID 2344353, 9428647, 10364222, 11133996, 11369620, 11795870 and 2 more].